EC 1.5.1.21: 1-piperideine-2-carboxylate/1-pyrroline-2-carboxylate reductase (NADPH) (BRENDA) (part 2 of 2)
Reaction: L-pipecolate + NADP+ = 1-piperideine-2-carboxylate + NADPH + H+

Protein in Homo sapiens: CRYM (Q14894) [Hallen 2017]
Natural substrates and products in Homo sapiens: DELTA1-piperideine 2-carboxylate + NADPH + H+ <=> L-pipecolate + NADP+ [Hallen 2017]
Substrates and products in Homo sapiens: DELTA1-piperideine 2-carboxylate + NADPH + H+ <=> L-pipecolate + NADP+ (the equilibrium position lies far toward formation of the six-membered ring structure L-pipecolate at neutral pH) [Hallen 2017]
Cofactors in Homo sapiens: NADPH [Hallen 2017]
Inhibitors (-) in Homo sapiens: the enzyme activity is potently inhibited by thyroid hormones [Hallen 2017]
Function in Homo sapiens: metabolism (the enzyme is important in the L-pipecolate pathway, overview. Besides the pipecolate pathway, the enzyme is also involved in L-ornithine/L-glutamate/L-proline metabolism as well as sulfur-containing amino acid metabolism. There are two ways of lysine degradation, the saccharopine pathway and the pipecolate pathway, the latter dominates in the adult mammalian brain. Pathway regulation, overview) [Hallen 2017]; enzymes that reduce DELTA1-pyrroline-5-carboxylate/DELTA1-piperideine-6-carboxylate (Pyr5C/P6C) are aldimine reductases, whereas enzymes that reduce DELTA1-pyrroline-2-carboxylate/DELTA1-piperideine-2-carboxylate (Pyr2C/P2C) are ketimine reductases [Hallen 2017]; physiological function (CRYM has the ability to strongly bind thyroid hormones in an NADPH-dependent fashion. CRYM is also an enzyme, namely ketimine reductase, which catalyzes the NAD(P)H-dependent reduction of -C=N- (imine) double bonds of a number of cyclic ketimine substrates including sulfur-containing cyclic ketimines, the enzyme has a biological function in its degradative role as a DELTA1-piperideine-2-carboxylate (P2C) reductase in the pipecolate pathway of lysine metabolism. The pipecolate pathway is the main L-lysine degradation pathway in the adult brain. Potent regulation of ketimine reductase activity by thyroid hormones) [Hallen 2017]
Localisation in Homo sapiens: cytosol [Hallen 2017]
Source tissue in Homo sapiens: astrocyte [Hallen 2017]; brain [Hallen 2017]; satellite cell [Hallen 2017]
Names used in Homo sapiens: CRYM [Hallen 2017]; ketimine reductase [Hallen 2017]; mu-crystallin [Hallen 2017]

Protein in Haemonchus contortus: studied in [Umair 2012]
Natural substrates and products in Haemonchus contortus: DELTA1-piperideine-2-carboxylate + NADH -> L-pipecolate + NAD+ [Umair 2012]; DELTA1-piperideine-2-carboxylate + NADPH -> L-pipecolate + NADP+ [Umair 2012]
Cofactors in Haemonchus contortus: NADH [Umair 2012]; NADPH [Umair 2012]
KM in Haemonchus contortus: 1.4 mM for DELTA1-piperideine-2-carboxylate (at pH 6.5 temperature not specified in the publication) [Umair 2012]
Source tissue in Haemonchus contortus: adult [Umair 2012]; enzyme activity is not detected in the L3 larva [Umair 2012]
pH optimum in Haemonchus contortus: 6.5 [Umair 2012]
Names used in Haemonchus contortus: DELTA1-piperideine-2-carboxylate reductase [Umair 2012]; Pip2CR [Umair 2012]

Protein in Teladorsagia circumcincta: studied in [Umair 2012]
Natural substrates and products in Teladorsagia circumcincta: DELTA1-piperideine-2-carboxylate + NADH -> L-pipecolate + NAD+ [Umair 2012]; DELTA1-piperideine-2-carboxylate + NADPH -> L-pipecolate + NADP+ [Umair 2012]
Cofactors in Teladorsagia circumcincta: NADH [Umair 2012]; NADPH [Umair 2012]
KM in Teladorsagia circumcincta: 1.6 mM for DELTA1-piperideine-2-carboxylate (at pH 6.5, temperature not specified in the publication) [Umair 2012]
Source tissue in Teladorsagia circumcincta: adult [Umair 2012]; enzyme activity is not detected in the L3 larva [Umair 2012]
pH optimum in Teladorsagia circumcincta: 6.5 [Umair 2012]
Names used in Teladorsagia circumcincta: DELTA1-piperideine-2-carboxylate reductase [Umair 2012]; Pip2CR [Umair 2012]

Protein in Pseudomonas putida ATCC 12633: dpkA (Q5FB93) (strain ATCC12633, gene dpkA) [Muramatsu 2005]
Natural substrates and products in Pseudomonas putida ATCC 12633: enzyme is involved in the catabolism of D-lysine and D-proline, pathway overview [Muramatsu 2005]
Substrates and products in Pseudomonas putida ATCC 12633: DELTA1-piperideine-2-carboxylate + NADPH <=> L-pipecolate + NADP+ (NADH is a poor electron donor, lower activity in the reverse reaction direction) [Muramatsu 2005]; DELTA1-pyrroline-2-carboxylate + NADPH <=> L-proline + NADP+ (NADH is a poor electron donor, lower activity in the reverse reaction direction) [Muramatsu 2005]; substrate specificity, enzyme shows no malate or lactate dehydrogenase activity [Muramatsu 2005]

References:
[Muramatsu 2005] Muramatsu, H.; Mihara, H.; Kakutani, R.; Yasuda, M.; Ueda, M.; Kurihara, T.; Esaki, N. The putative malate/lactate dehydrogenase from Pseudomonas putida is an NADPH-dependent DELTA1-piperideine-2-carboxylate/DELTA1-pyrroline-2-carboxylate reductase involved in the catabolism of D-lysine and D-proline (2005), J. Biol. Chem., 280, 5329-5335.
[Umair 2012] Umair, S.; Bland, R.J.; Simpson, H.V. Lysine catabolism in Haemonchus contortus and Teladorsagia circumcincta (2012), Exp. Parasitol., 131, 101-106.
[Hallen 2017] Hallen, A.; Cooper, A.J. Reciprocal control of thyroid binding and the pipecolate pathway in the brain (2017), Neurochem. Res., 42, 217-243 .